MNXR164560: reaction in the MetaNetX namespace

Reaction: propanoate (MNXM1094052) + gamma-L-glutamyl-L-orornithine-delta-lactam (MNXM819190) = N-propanoyl-gamma-L-glutamyl-L-orornithine-delta-lactam (MNXM819189) + H2O (WATER)
Mass and charge balanced.

The same reaction in each source database:
- MetaCyc RXN-20039: N-propanoyl-gamma-L-glutamyl-L-orornithine-delta-lactam + H2O => gamma-L-glutamyl-L-orornithine-delta-lactam + propanoate
